succinate dehydrogenase
Rhea reaction RHEA:13713

Enzyme classification: EC 1.3.5.1, succinate dehydrogenase
Equation: a ubiquinone + succinate = a ubiquinol + fumarate
Left side:
- a ubiquinone: POLYMER:9565; formula C9H10O4(C5H8)n, charge (0)(0)n; polymer of CHEBI:16389
- succinate [succinate(2−)]: CHEBI:30031; formula C4H4O4, charge -2; SMILES O=C([O-])CCC(=O)[O-]
Right side:
- a ubiquinol: POLYMER:9566; formula C9H12O4(C5H8)n, charge (0)(0)n; polymer of CHEBI:17976
- fumarate [fumarate(2−)]: CHEBI:29806; formula C4H2O4, charge -2; SMILES O=C([O-])/C=C/C(=O)[O-]
Status: approved, chemically balanced.
Gene Ontology function: GO:0008177 succinate dehydrogenase (quinone) activity
Cross-references: EcoCyc SUCCINATE-DEHYDROGENASE-UBIQUINONE-RXN; MetaCyc SUCCINATE-DEHYDROGENASE-UBIQUINONE-RXN; KEGG R02164
Specific form of: a quinone + succinate = fumarate + a quinol (RHEA:40523)

Enzymes curated in Swiss-Prot (15 proteins, 13 organisms):
- Ascaris suum (Pig roundworm) (Ascaris lumbricoides): SDHB, Succinate dehydrogenase [ubiquinone] iron-sulfur subunit, mitochondrial (O44074; physiological direction left-to-right; experimental; PMID:10743611, PMID:12742584, PMID:17933581, PMID:26198225, PMID:2843227, PMID:7822332, PMID:8435436); SDHA2, Succinate dehydrogenase [ubiquinone] flavoprotein subunit 2, mitochondrial (Q8WSR3; physiological direction left-to-right; experimental; PMID:10743611, PMID:12742584, PMID:17933581, PMID:7822332)
- Homo sapiens (Human): SDHA, Succinate dehydrogenase [ubiquinone] flavoprotein subunit, mitochondrial (P31040; experimental; PMID:10746566, PMID:24781757)
- Bos taurus (Bovine): SDHA, Succinate dehydrogenase [ubiquinone] flavoprotein subunit, mitochondrial (P31039; curator inference; PMID:2902878, PMID:8417779)
- Danio rerio (Zebrafish) (Brachydanio rerio): sdha, Succinate dehydrogenase [ubiquinone] flavoprotein subunit, mitochondrial (Q7ZVF3; by similarity)
- Gallus gallus (Chicken): SDHA, Succinate dehydrogenase [ubiquinone] flavoprotein subunit, mitochondrial (Q9YHT1; curator inference; PMID:16371358)
- Macaca fascicularis (Crab-eating macaque) (Cynomolgus monkey): SDHA, Succinate dehydrogenase [ubiquinone] flavoprotein subunit, mitochondrial (Q8HXW3; by similarity)
- Mesocricetus auratus (Golden hamster): SDHA, Succinate dehydrogenase [ubiquinone] flavoprotein subunit, mitochondrial (Q0QF17; by similarity)
- Mus musculus (Mouse): Sdha, Succinate dehydrogenase [ubiquinone] flavoprotein subunit, mitochondrial (Q8K2B3; by similarity)
- Pongo abelii (Sumatran orangutan) (Pongo pygmaeus abelii): SDHA, Succinate dehydrogenase [ubiquinone] flavoprotein subunit, mitochondrial (Q5R616; by similarity)
- Rattus norvegicus (Rat): Sdha, Succinate dehydrogenase [ubiquinone] flavoprotein subunit, mitochondrial (Q920L2; by similarity)
- Sus scrofa (Pig): SDHA, Succinate dehydrogenase [ubiquinone] flavoprotein subunit, mitochondrial (Q0QF01; curator inference; PMID:15989954)
- Xenopus laevis (African clawed frog): sdha-a, Succinate dehydrogenase [ubiquinone] flavoprotein subunit A, mitochondrial (Q6PA58; by similarity); sdha-b, Succinate dehydrogenase [ubiquinone] flavoprotein subunit B, mitochondrial (Q801S2; by similarity)
- Xenopus tropicalis (Western clawed frog) (Silurana tropicalis): sdha, Succinate dehydrogenase [ubiquinone] flavoprotein subunit, mitochondrial (Q28ED0; by similarity)

Literature: PMID:12374303, PMID:16371358, PMID:15883782, PMID:14527321, PMID:14672929, PMID:2644269, PMID:19710024, PMID:15989954, PMID:24781757
